RAB5B: pathway-derived functional interactions
Reactome functional interaction network. Organism: Homo sapiens.

- RAB5B is functionally linked, without direction, to [same complex, shared input] TBC1D3.
- RAB5B is functionally linked, without direction, to [same complex] GGA1, GGA2, GGA3, RABEP1, RABGEF1.